Organism: Pseudomonas aeruginosa PAO1
Location: Cytoplasmic
General function: transposition, DNA-mediated, DNA repair
Specific function: DNA binding, transposase activity

Reactions
IS30-Insertion-Sequences => IS30-with-Integrated-Transposon

Gene Ontology
Function: DNA binding; transposase activity
Process: transposition, DNA-mediated; DNA repair

Protein: probable transposase (PA2690)